SPX4 Negatively Regulates Phosphate Signaling and Homeostasis through Its Interaction with PHR2 in Rice
SPX4 Negatively Regulates Phosphate Signaling and Homeostasis through Its Interaction with PHR2 in Rice. Qundan Lv, et al. Plant Cell. 2014 Apr;26(4):1586-1597. PMC4036573, F7

A Model of SPX4-PHR2 Module to Monitor the Cellular Pi Concentration for Transcription.In high cellular Pi, SPX4 interacts with PHR2 both in the cytoplasm and the nucleus, reducing the nuclear targeting of PHR2 and repressing PHR2 binding to the P1BS motif in the promoters of genes. In low cellular Pi, SPX4 is degraded through the proteasome pathway, efficiently promoting the targeting of PHR2 to nucleus and enhancing its P1BS binding ability, resulting in upregulation of genes. Negative and positive regulatory effects are indicated by flat-ended lines and arrows, respectively. The thick arrow represents enhancement. The dotted lines indicate reduced effects.
